Automatic matches of the figure's words to Homo sapiens gene names (unchecked): PREX2, PTEN, RAC1, CDKN1C, IGF2

Caption: Mechanistic consequences of PREX2 truncating mutations. In wild-type cells PREX2 is bound to PTEN and its GEF domain is kept in an inactive state through association with its C-terminus (C-term), with resultant basal levels of downstream signaling events such as GDP-loaded RAC1. In cells and tumors with truncating PREX2 mutations, PREX2 is unable to bind to PTEN and its intramolecular inhibitory conformation is lost, resulting in activation of its GEF activity. This results in GTP loading of RAC1, which in turn leads to direct activation of the PI3K/AKT pathway. These alterations (through a still unknown link) perturb DNA methylation at a critical genomic imprint control region leading to downregulation of a key cell cycle regulator CDKN1C (also known as p57) and upregulation of IGF2, which favors accelerated cell growth and proliferation. GDP, guanosine diphosphate; GEF, guanine nucleotide exchange factor; GTP, guanosine triphosphate; IGF2, insulin like growth factor 2; PREX2, phosphatidylinositol-3, 4, 5-triphosphate-dependent Rac exchange factor 2; PTEN, phosphatase and tensin homolog; RAC1, ras-related C3 botulinum toxin substrate 1.
Paper: Mechanistic insights into the role of truncating PREX2 mutations in melanoma. Yonathan Lissanu Deribe. Mol Cell Oncol. 2016 May;3(3):e1160174. PMC4909440, F1
Pathway figure: Mechanistic consequences of PREX2 truncating mutations
